PDHA1 (pyruvate dehydrogenase (lipoamide) alpha 1)
Signalling relations curated in SPIKE. Organism: Homo sapiens.

- Member of: pyruvate dehydrogenase E1 complex (complex)
- Interacts with: EIF6 (IP) [PMID 16169070]; PDHB (IP) [PMID 16189514]; DGKE (Y2H) [PMID 17145710, 17353931]; DLAT (IP) [PMID 16189514]; PRKAB1 (Y2H) [PMID 17145710, 17353931]; ITGB3BP (Y2H) [PMID 16169070, 17145710]